iECIAI1_1343: Lysine metabolism
Organism: Escherichia coli IAI1
3 reactions and 3 genes.
The model file names no subsystems; reactions are grouped by the subsystem or pathway that their identifiers have in BiGG, VMH, KEGG or MetaCyc, so a group may be only a fragment of its pathway.

- 2 H2O + NAD+ + Piperideine => 5-Aminopentanoate + H+ + NADH in the cytosol. Piperideine dehydrogenase (EC 1.5.1), encoded by garR.
- H2O + NAD+ + 5-Oxopentanoate <=> Glutarate + 2 H+ + NADH in the cytosol. Glutarate-semialdehyde:NAD+ oxidoreductase (EC 1.2.1.20), encoded by gabD.
- ATP C10H12N5O13P3 + CoA + Glutarate => ADP C10H12N5O10P2 + Glutaryl-CoA mitochondria + Phosphate in the cytosol. Glutaryl-CoA synthetase (EC 6.2.1.6), encoded by sucD.